A compound

[Properties]
Formula: C4H3NO2
Exact mass: 97.0164
Mol weight: 97.07

[Reactions]
this compound + H2O <=> Maleamate (R05781, EC 3.5.2.16)

This compound is Maleimide.
KEGG compound C07272
Also called: 2,5-Pyrroledione

[Cross-references]
CAS: 541-59-3
PubChem: 9481
PDB-CCD: SZB[PDBj]
NIKKAJI: J6.395I
